Organism: Nitrosomonas europaea (strain ATCC 19718 / CIP 103999 / KCTC 2705 / NBRC 14298)

Sub-pathway: glycine from L-serine
Step 1 of 1: Serine hydroxymethyltransferase, gene glyA (NE1433), UniProt Q82UP9, EC 2.1.2.1
  (6R)-5,10-methylene-5,6,7,8-tetrahydrofolate + glycine + H2O = (6S)-5,6,7,8-tetrahydrofolate + L-serine [RHEA:15481]
  Cofactors: pyridoxal 5'-phosphate
  Location: Cytoplasm
  Function: Catalyzes the reversible interconversion of serine and glycine with tetrahydrofolate (THF) serving as the one-carbon carrier. This reaction serves as the major source of one-carbon groups required for the biosynthesis of purines, thymidylate, methionine, and other important biomolecules. Also exhibits THF-independent aldolase activity toward beta-hydroxyamino acids, producing glycine and aldehydes, via a retro-aldol mechanism.
  Evidence for the pathway: by sequence model

Pathway: glycine biosynthesis (amino-acid biosynthesis) in Nitrosomonas europaea (strain ATCC 19718 / CIP 103999 / KCTC 2705 / NBRC 14298).
